TGL3 (SGD:S000004930)
GO-CAM causal activity model. Organism: Saccharomyces cerevisiae S288C.

Annotated activities:
- TGL3 has lysophosphatidylethanolamine acyltransferase activity [PMID 20016004]
- TGL3 acts in triglyceride catabolic process [PMID 16267052]
- TGL3 acts in cell budding [PMID 19150427]
- TGL3 acts in lipid metabolic process [PMID 10515935]
- TGL3 has triacylglycerol lipase activity [PMID 12682047]
Other statements:
- TGL3 (located in lipid droplet) [PMID 10515935]